MNXR200990: reaction in the MetaNetX namespace

Reaction: L-lysyl(20)-[histone H4] + formaldehyde + CO2 + succinate = N(6)-methyl-L-lysyl(20)-[histone H4] + 2-oxoglutarate + O2
Not balanced or not checked.
Compounds:
- L-lysyl(20)-[histone H4] (MNXM1091114; rheaG:15554)
- formaldehyde (MNXM1364673; chebi:16842), CH2O, charge 0, SMILES [H]C([H])=O
- CO2 (MNXM13; chebi:16526), CO2, charge 0, SMILES O=C=O
- succinate (MNXM25; chebi:30031), C4H4O4, charge -2, SMILES O=C([O-])CCC(=O)[O-]
- N(6)-methyl-L-lysyl(20)-[histone H4] (MNXM1091115; rheaG:15555)
- 2-oxoglutarate (MNXM1368744; chebi:16810), C5H4O5, charge -2, SMILES O=C([O-])CCC(=O)C(=O)[O-]
- O2 (MNXM735438; chebi:15379), O2, charge 0, SMILES O=O

The same reaction in each source database:
- Rhea 67804: N(6)-methyl-L-lysyl(20)-[histone H4] + 2-oxoglutarate + O2 = L-lysyl(20)-[histone H4] + formaldehyde + succinate + CO2
